9S,10-epoxy-(10,12Z)-octadecadienoate + L-aspartyl-[protein] + H(+) = 9-O-10-oxo-(12Z)-octadecenoate L-aspartatyl ester-[protein]
Rhea reaction RHEA:59524

Left side:
- 9S,10-epoxy-(10,12Z)-octadecadienoate [(9S),10-epoxy-(10,12Z)-octadecadienoate]: CHEBI:143139; formula C18H29O3, charge -1; SMILES CCCCC/C=C\C=C1O[C@H]1CCCCCCCC(=O)[O-]
- L-aspartyl-[protein]: GENERIC:9867; reactive part L-aspartate residue (CHEBI:29961)
- H(+) [hydron]: CHEBI:15378; formula H, charge 1; SMILES [H+]
Right side:
- 9-O-10-oxo-(12Z)-octadecenoate L-aspartatyl ester-[protein]: GENERIC:15372; reactive part L-aspartyl 9-O-10-oxo-(12Z)-octadecenoate ester residue (CHEBI:143138)
Reaction SMILES (left to right): [H]C(/C=C\CCCCC)=C1O[C@H]1CCCCCCCC(=O)[O-].*N[C@@H](CC(=O)[O-])C(*)=O.[H+]>>*N[C@@H](CC(=O)OC(CCCCCCCC(=O)[O-])C(=O)C/C=C\CCCCC)C(*)=O
Status: approved, chemically balanced.

Literature: PMID:17610209, PMID:17046828
